DDX60: pathway-derived functional interactions
Reactome functional interaction network. Organism: Homo sapiens.

DDX60 is acted on by [expression control] STAT1, STAT2.